MNXR198714: syringin beta-D-glucosidase

Reaction: D-glucose + (E)-sinapyl alcohol = 4-O-(beta-D-glucosyl)-trans-4-sinapoyl alcohol + H2O
Mass and charge balanced.
EC numbers: 3.2.1.126 (coniferin beta-glucosidase)

The same reaction in each source database:
- KEGG R03604 (syringin beta-D-glucosidase): Syringin + H2O <=> Sinapyl alcohol + D-Glucose
- ModelSEED rxn02574 (Syringin beta-D-glucosidase; R03604): H2O + Syringin = D-Glucose + Sinapyl alcohol
